Curated chemical-gene interactions, Comparative Toxicogenomics Database
Organism: Homo sapiens

The compound results in increased expression of protein:
- F3 (PMID 25569083)

The compound results in increased secretion of protein:
- MMP1 (PMID 21245013)

The compound results in increased activity of protein:
- TRPV4 (PMID 20956320)

Interactions in context:
- the compound binds to and results in increased activity of TRPV4 protein (PMID 18587396, 21964574)
- TRPV4 protein promotes the reaction [the compound results in increased import of Calcium] (PMID 18355916)

Effects on cell and tissue processes:
- HC-067047 inhibits the reaction [the compound results in increased positive regulation of calcium ion import across plasma membrane], in Podocytes, Cell Line (PMID 28945920)
- the compound results in increased positive regulation of calcium ion import across plasma membrane, in Podocytes, Cell Line (PMID 28945920)

Compound: phorbol-12,13-didecanoate (MeSH C008876)
